TIS11 (SGD:S000004126)
GO-CAM causal activity model. Organism: Saccharomyces cerevisiae S288C.

Annotated activities:
- TIS11 has mRNA binding [direct assay: PMID 15652485]
- TIS11 acts in nuclear-transcribed mRNA catabolic process [mutant phenotype: PMID 15652485]
- TIS11 acts in intracellular iron ion homeostasis [mutant phenotype: PMID 15652485]
- TIS11 has zinc ion binding [automatically integrated combinatorial: PMID 30358795]
Other statements:
- TIS11 (located in cytoplasm) [high throughput direct assay: PMID 14562095]
- TIS11 (located in nucleus) [high throughput direct assay: PMID 22842922]